Automatic matches of the figure's words to Homo sapiens gene names (unchecked): PDE3A, CCNB1, AR, YBX3

Caption: Ybx3 negatively regulates meiotic resumption via an AR-dependent pathway. Elevated androgen levels activate the androgen receptor (AR), leading to increased Ybx3 expression. Ybx3 suppresses the translation of meiotic-associated genes Pde3a and Ccnb1, reducing their protein levels. The decrease in Pde3a impairs cAMP degradation, while the reduction in Ccnb1 prevents the activation of maturation-promoting factor (MPF). Consequently, oocytes remain arrested at the germinal vesicle (GV) stage, inhibiting germinal vesicle breakdown (GVBD) and meiotic progression
Paper: AR-mediated YBX3 suppresses oocyte meiotic resumption in polycystic ovary syndrome by attenuating Pde3A and Ccnb1 expression. Zhenle Pei, et al. J Ovarian Res. 2026;19(NA). PMC12998290, F8
Pathway figure: Ybx3 negatively regulates meiotic resumption via an AR-dependent pathway
